O-1-Alk-1-enyl-2-acyl-sn-glycero-3-phosphoethanolamine + H2O <=> 2-Acyl-1-(1-alkenyl)-sn-glycero-3-phosphate + Ethanolamine
KEGG reaction R07385

[Equation]
O-1-Alk-1-enyl-2-acyl-sn-glycero-3-phosphoethanolamine + H2O <=> 2-Acyl-1-(1-alkenyl)-sn-glycero-3-phosphate + Ethanolamine

[Compounds]
H2O (C00001, H2O)
Ethanolamine (C00189, C2H7NO)
O-1-Alk-1-enyl-2-acyl-sn-glycero-3-phosphoethanolamine (C04756, C8H14NO7PR2)
2-Acyl-1-(1-alkenyl)-sn-glycero-3-phosphate (C15647, C6H9O7PR2)

[Substrate-product pairs]
Ethanolamine / O-1-Alk-1-enyl-2-acyl-sn-glycero-3-phosphoethanolamine (RC00017)
O-1-Alk-1-enyl-2-acyl-sn-glycero-3-phosphoethanolamine / 2-Acyl-1-(1-alkenyl)-sn-glycero-3-phosphate (RC00425)

[Pathways]
Ether lipid metabolism (map00565)
Metabolic pathways (map01100)

[Enzymes]
phospholipase D (EC 3.1.4.4)

[Orthologs]
phospholipase D1/2 (PLD1_2, K01115): human PLD1, PLD2; budding yeast SPO14; Arabidopsis PLDALPHA2, PLDEPSILON, PLDBETA1, PLDP2, PLDALPHA1, PLDP1, PLDBETA2, PLDGAMMA2, PLDGAMMA3, PLDGAMMA1, PLDDELTA, PLDALPHA3
phospholipase D3/4 (PLD3_4, K16860): human PLD4, PLD3
phospholipase D (pld, K17717)
